One subsystem of iAT_PLT_636, a genome-scale metabolic model of Homo sapiens: 8 reactions and 7 genes.

reaction | equation | compartment | EC | gene rule | PMID
Thymidine phosphorylase | Phosphate + Thymidine <=> 2-Deoxy-D-ribose 1-phosphate + Thymine | cytosol | 2.4.2.4, 2.4.2.2 | TYMP | -
2-deoxy-D-ribose 1-phosphate phosphorylase | 2-Deoxy-D-ribose 1-phosphate + H2O => Deoxyribose + Phosphate | cytosol | - | - | -
5'-nucleotidase (CMP) | CMP + H2O => Cytidine + Phosphate | cytosol | 3.1.3.5, 3.1.3.91 | NT5C3A | -
5'-nucleotidase (UMP) | H2O + UMP => Phosphate + Uridine | cytosol | 3.1.3.5 | NT5C3A | -
Pyrimidine-nucleoside phosphorylase (uracil) | Phosphate + Uridine <=> Alpha-D-Ribose 1-phosphate + Uracil | cytosol | 2.4.2.3, 2.4.2.2 | UPP1 or UPP2 | -
Dihydrouracil dehydrogenase (NADP) | 5,6-dihydrouracil + NADP+ <=> H+ + NADPH + Uracil | cytosol | 1.3.1.2 | DPYD | -
Dihydropyrimidinase (5,6-dihydrouracil) | 5,6-dihydrouracil + H2O => N-Carbamoyl-beta-alanine + H+ | cytosol | 3.5.2.2 | DPYSL2 | -
B-ureidopropionase | N-Carbamoyl-beta-alanine + H2O + 2 H+ => Beta-Alanine + CO2 + Ammonium | cytosol | 3.5.1.6 | UPB1 | -

Genes: TYMP, UPB1, UPP1, UPP2, NT5C3A, DPYD, DPYSL2

Subsystem: Pyrimidine Catabolism